Curated chemical-gene interactions, Comparative Toxicogenomics Database
Organism: Homo sapiens

Interactions in context:
- the compound inhibits the reaction [Glucose inhibits the reaction [MAFA protein binds to INS promoter]] (PMID 16505238)
- the compound inhibits the reaction [Glucose results in increased expression of INS mRNA] (PMID 16505238)
- the compound inhibits the reaction [Glucose results in increased expression of INS protein] (PMID 16505238)

Compound: 3,4-dihydro-5-methyl-1(2H)-isoquinolinone (MeSH C068870)
